Organism: Homo sapiens

Regulation collected from pathway and interaction resources:
- SPRED1 (Sprouty-related, EVH1 domain-containing protein 1) activates [this gene product] [HINT, SIGNOR; PMID 26635368, 27313208, 32697994]
- PRKCA (Protein kinase C alpha type) acts on [this gene product] [NetworKIN, PhosphoSite, iPTMnet; PMID 17570479, 26490262]
- RNF7 (RING-box protein 2) inhibits [this gene product] [SIGNOR; PMID 23136067]
- SPI1 (Transcription factor PU.1) acts on [this gene product] [SPIKE; PMID 17200120]
- SP1 (Transcription factor Sp1) induces transcription of [this gene product] [ExTRI, TFactS, TRRUST, DoRothEA confidence D; PMID 10082137, 10435592, 11145742, 11433027, 12234688, 12568725, 14647436, 18342022, 18440323, 2403642, 8065328, 8089200, 9287317]
- AR (Androgen receptor) induces transcription of [this gene product] [ExTRI, HTRIdb; PMID 8887629, 20610535]
- CEBPA (CCAAT/enhancer-binding protein alpha) induces transcription of [this gene product] [ExTRI, NTNU.Curated, PAZAR, DoRothEA confidence D; PMID 15988004, 18440323]
- CREB1 (Cyclic AMP-responsive element-binding protein 1) induces transcription of [this gene product] [ExTRI, HOCOMOCO, JASPAR, NTNU.Curated, RegNetwork, TRED, TRRUST, DoRothEA confidence A; PMID 10435592, 11175282]
- IRF8 (Interferon regulatory factor 8) induces transcription of [this gene product] [ExTRI, HOCOMOCO, NTNU.Curated, TRRUST, DoRothEA confidence A; PMID 15371411, 17200120]
- CTCF (Transcriptional repressor CTCF) induces transcription of [this gene product] [ExTRI, PAZAR, TRRUST, DoRothEA confidence A; PMID 21111075]
- ETS2 (Protein C-ets-2) induces transcription of [this gene product] [ExTRI, NTNU.Curated; PMID 15988004]
- FOXA1 (Hepatocyte nuclear factor 3-alpha) induces transcription of [this gene product] [PAZAR, TRRUST, DoRothEA confidence A; PMID 8495744]
- FOXP3 (Forkhead box protein P3) regulates transcription of [this gene product] [HTRIdb; PMID 20554955]
- GFI1 (Zinc finger protein Gfi-1) induces transcription of [this gene product] [TRRUST, DoRothEA confidence D; PMID 14504408]
- RUNX1 (Runt-related transcription factor 1) represses transcription of [this gene product] [ExTRI, TRRUST, DoRothEA confidence D; PMID 15988004]
- SPI1 (Transcription factor PU.1) induces transcription of [this gene product] [ExTRI, PAZAR; PMID 17200120]
- TBP (TATA-box-binding protein) represses transcription of [this gene product] [ExTRI, NTNU.Curated, TRRUST, DoRothEA confidence D; PMID 15767669]
- TBPL1 (TATA box-binding protein-like 1) induces transcription of [this gene product] [ExTRI, NTNU.Curated, TRRUST, DoRothEA confidence D; PMID 15767669]
- TWIST1 (Twist-related protein 1) represses transcription of [this gene product] [SIGNOR, TRRUST, DoRothEA confidence D; PMID 19051271]
- TWIST2 (Twist-related protein 2) represses transcription of [this gene product] [SIGNOR, TRRUST, DoRothEA confidence D; PMID 19051271]
- YY1 (Transcriptional repressor protein YY1) induces transcription of [this gene product] [TRRUST, DoRothEA confidence D; PMID 15763658]
- hsa-miR-27a targets the mRNA of [this gene product] [miRTarBase; PMID 32913547, 33534927]
- hsa-miR-10b-5p targets the mRNA of [this gene product] [miRTarBase; PMID 20550523]
- hsa-miR-193b-3p targets the mRNA of [this gene product] [miRTarBase; PMID 23335975]
- hsa-miR-27b targets the mRNA of [this gene product] [miRTarBase; PMID 33570696]
- hsa-miR-370-3p targets the mRNA of [this gene product] [miRTarBase; PMID 23077663]
- hsa-miR-9 targets the mRNA of [this gene product] [miRTarBase; PMID 23185366]
- Small molecules without a cited paper, each acts on [this gene product]: 10113978, 10288191, 11707110, 13342, 16222096, 176870, 216239, 2733526, 3062316, 42611257, 44462760, 5284616, 5291, 6442177, 644241 [CancerDrugsDB]
- Phosphorylation at Ser2808 by PRKCA [PhosphoSite]
- Binding partners, no direction known: APP [HPRD, Lit-BM-17; PMID 16374483]; SDC2 [HPRD, SPIKE, Wang; PMID 11356864, 17145710]

Intercellular roles and location: intracellular, plasma membrane, transmembrane
SIGNOR pathways: Glioblastoma Multiforme

Target: NF1
Identifier: P21359
Protein name: Neurofibromin